# Ubiquinol Drug Metabolism Pathway (SMP0145450, PW147119)

Organism: Homo sapiens
Category: Metabolite Pathway / Metabolic

## Description
Gadoversetamide is a drug that is not metabolized by the human body as determined by current research and biotransformer analysis. Gadoversetamide passes through the liver and is then excreted from the body mainly through the kidney.

## Proteins
Solute carrier organic anion transporter family member 1B1 (SLCO1B1, Q9Y6L6)

## Compounds and other labels in the diagram
Gadoversetamide; Liver

## References
PMID 29126136, PMID 10358072, PMID 10601278, PMID 10644574